Particulate Matter (part 26 of 42)
Mus musculus, Comparative Toxicogenomics Database, MeSH D052638

- [Air Pollutants results in increased abundance of Particulate Matter] which results in increased expression of POLR3A mRNA (PMID 32579111)
- [Particulate Matter results in increased abundance of Nitrates] which results in increased expression of POLR3C mRNA (PMID 35964746)
- [Air Pollutants results in increased abundance of Particulate Matter] which results in increased expression of POM121 mRNA (PMID 32579111)
- [Air Pollutants results in increased abundance of Particulate Matter] which results in increased expression of POMC mRNA (PMID 29883952)
- [Air Pollutants results in increased abundance of Particulate Matter] which results in increased expression of POMP mRNA (PMID 32579111)
- [Particulate Matter results in increased abundance of Nitrates] which results in increased expression of POMP mRNA (PMID 35964746)
- [Particulate Matter results in increased abundance of Nitrates] which results in increased expression of POP5 mRNA (PMID 35964746)
- [Air Pollutants results in increased abundance of Particulate Matter] which results in decreased expression of POPDC2 mRNA (PMID 34356074)
- [asarum oil results in increased abundance of Oils, Volatile] inhibits the reaction [[Ovalbumin co-treated with Particulate Matter] results in increased expression of POSTN mRNA] (PMID 35335934)
- Dexamethasone inhibits the reaction [[Ovalbumin co-treated with Particulate Matter] results in increased expression of POSTN mRNA] (PMID 35335934)
- [Ovalbumin co-treated with Particulate Matter] results in increased expression of POSTN mRNA (PMID 35335934)
- [Particulate Matter results in increased abundance of Nitrates] which results in increased expression of POU2AF1 mRNA (PMID 35964746)
- [Air Pollutants results in increased abundance of Particulate Matter] which results in decreased expression of POU2F2 mRNA (PMID 29883952)
- [Particulate Matter results in increased abundance of Nitrates] which results in increased expression of POU2F2 mRNA (PMID 35964746)
- [Vehicle Emissions results in increased abundance of Particulate Matter] which results in increased expression of POU3F1 mRNA (PMID 34429070)
- [Air Pollutants results in increased abundance of Particulate Matter] which results in decreased expression of POU3F3 mRNA (PMID 34356074)
- [Air Pollutants results in increased abundance of Particulate Matter] which results in increased expression of PPA1 mRNA (PMID 32579111, 34356074)
- [Particulate Matter results in increased abundance of Nitrates] which results in increased expression of PPAN mRNA (PMID 35964746)
- [Air Pollutants results in increased abundance of Particulate Matter] which results in decreased expression of PPARA mRNA (PMID 33241196, 34327871)
- Particulate Matter promotes the reaction [Palmitates results in decreased expression of PPARA mRNA] (PMID 29864471)
- [Air Pollutants results in increased abundance of Particulate Matter] which results in increased expression of PPARD mRNA (PMID 32579111)
- [Air Pollutants results in increased abundance of Particulate Matter] which results in decreased expression of PPARG mRNA (PMID 36858098)
- [Air Pollutants results in increased abundance of Particulate Matter] which results in decreased expression of PPARG protein (PMID 36858098)
- Berberine inhibits the reaction [Particulate Matter results in decreased expression of PPARG mRNA] (PMID 37839514)
- Rosiglitazone promotes the reaction [Particulate Matter results in increased expression of PPARG protein] (PMID 35670047)
- [Air Pollutants results in increased abundance of Particulate Matter] which results in decreased expression of PPARGC1A mRNA (PMID 33241196)
- [nickel sulfate co-treated with Particulate Matter] results in decreased expression of PPARGC1A mRNA (PMID 23126276)
- [Particulate Matter results in increased abundance of Nitrates] which results in increased expression of PPBP mRNA (PMID 35964746)
- [Particulate Matter results in increased abundance of Nitrates] which results in increased expression of PPDPF mRNA (PMID 35964746)
- [Particulate Matter results in increased abundance of Nitrates] which results in increased expression of PPHLN1 mRNA (PMID 35964746)
- [Particulate Matter results in increased abundance of Nitrates] which results in increased expression of PPIA mRNA (PMID 35964746)
- [Particulate Matter results in increased abundance of Nitrates] which results in increased expression of PPIE mRNA (PMID 35964746)
- [Particulate Matter results in increased abundance of Nitrates] which results in increased expression of PPIF mRNA (PMID 35964746)
- [Particulate Matter results in increased abundance of Nitrates] which results in increased expression of PPIL1 mRNA (PMID 35964746)
- [Particulate Matter results in increased abundance of Nitrates] which results in increased expression of PPIL2 mRNA (PMID 35964746)
- [Particulate Matter results in increased abundance of Nitrates] which results in increased expression of PPM1B mRNA (PMID 35964746)
- [Particulate Matter results in increased abundance of Nitrates] which results in increased expression of PPM1D mRNA (PMID 35964746)
- [Particulate Matter results in increased abundance of Nitrates] which results in increased expression of PPM1G mRNA (PMID 35964746)
- [Particulate Matter results in increased abundance of Nitrates] which results in increased expression of PPM1M mRNA (PMID 35964746)
- [Particulate Matter results in increased abundance of Nitrates] which results in increased expression of PPME1 mRNA (PMID 35964746)
- [Particulate Matter results in increased abundance of Nitrates] which results in increased expression of PPP1CA mRNA (PMID 35964746)
- [Particulate Matter results in increased abundance of Nitrates] which results in increased expression of PPP1CC mRNA (PMID 35964746)
- [Air Pollutants results in increased abundance of Particulate Matter] which results in increased expression of PPP1R10 mRNA (PMID 32579111)
- [Particulate Matter results in increased abundance of Nitrates] which results in increased expression of PPP1R10 mRNA (PMID 35964746)
- [Particulate Matter results in increased abundance of Nitrates] which results in increased expression of PPP1R11 mRNA (PMID 35964746)
- [Air Pollutants results in increased abundance of Particulate Matter] which results in increased expression of PPP1R12B mRNA (PMID 32579111)
- [Particulate Matter results in increased abundance of Nitrates] which results in increased expression of PPP1R13B mRNA (PMID 35964746)
- [Air Pollutants results in increased abundance of Particulate Matter] which results in increased expression of PPP1R13L mRNA (PMID 32579111)
- [Air Pollutants results in increased abundance of Particulate Matter] which results in increased expression of PPP1R14B mRNA (PMID 34356074)
- [Air Pollutants results in increased abundance of Particulate Matter] which results in increased expression of PPP1R15A mRNA (PMID 36008994)
- RAC1 protein affects the reaction [Particulate Matter results in increased expression of PPP1R15A protein] (PMID 20554909)
- SOD2 protein inhibits the reaction [Particulate Matter results in increased expression of PPP1R15A protein] (PMID 20554909)
- [Air Pollutants results in increased abundance of Particulate Matter] which affects the expression of PPP1R17 mRNA (PMID 32636363)
- [Particulate Matter results in increased abundance of Nitrates] which results in increased expression of PPP1R18 mRNA (PMID 35964746)
- [Air Pollutants results in increased abundance of Particulate Matter] which results in increased expression of PPP1R2 mRNA (PMID 32579111)
- [Particulate Matter results in increased abundance of Nitrates] which results in increased expression of PPP1R2 mRNA (PMID 35964746)
- [Air Pollutants results in increased abundance of Particulate Matter] which results in increased expression of PPP1R26 mRNA (PMID 32579111)
- [Air Pollutants results in increased abundance of Particulate Matter] which results in increased expression of PPP1R2-PS3 mRNA (PMID 32579111)
- [Particulate Matter results in increased abundance of Nitrates] which results in increased expression of PPP1R35 mRNA (PMID 35964746)
- [Particulate Matter results in increased abundance of Nitrates] which results in increased expression of PPP1R37 mRNA (PMID 35964746)
- [Air Pollutants results in increased abundance of Particulate Matter] which results in decreased expression of PPP1R3B mRNA (PMID 32780721)
- [Air Pollutants results in increased abundance of Particulate Matter] which results in increased expression of PPP1R3C mRNA (PMID 32579111)
- [Air Pollutants results in increased abundance of Particulate Matter] which results in decreased expression of PPP1R3G mRNA (PMID 32780721)
- [Particulate Matter results in increased abundance of Nitrates] which results in increased expression of PPP1R8 mRNA (PMID 35964746)
- [Air Pollutants results in increased abundance of Particulate Matter] which results in increased expression of PPP1R9B mRNA (PMID 32579111)
- [Particulate Matter results in increased abundance of Nitrates] which results in increased expression of PPP1R9B mRNA (PMID 35964746)
- [Particulate Matter results in increased abundance of Nitrates] which results in increased expression of PPP2CA mRNA (PMID 35964746)
- [Particulate Matter results in increased abundance of Nitrates] which results in increased expression of PPP2CB mRNA (PMID 35964746)
- [Particulate Matter results in increased abundance of Nitrates] which results in increased expression of PPP2R1A mRNA (PMID 35964746)
- [Particulate Matter results in increased abundance of Nitrates] which results in increased expression of PPP3CA mRNA (PMID 35964746)
- [Air Pollutants results in increased abundance of Particulate Matter] which results in increased expression of PPP3CC mRNA (PMID 29883952, 34416640)
- [Particulate Matter results in increased abundance of Nitrates] which results in increased expression of PPP3R1 mRNA (PMID 35964746)
- [Particulate Matter results in increased abundance of Nitrates] which results in increased expression of PPP4C mRNA (PMID 35964746)
- [Particulate Matter results in increased abundance of Nitrates] which results in increased expression of PPP4R3A mRNA (PMID 35964746)
- [Air Pollutants results in increased abundance of Particulate Matter] which results in increased expression of PPP6R1 mRNA (PMID 32579111)
- [Particulate Matter results in increased abundance of Nitrates] which results in increased expression of PPP6R1 mRNA (PMID 35964746)
- [Air Pollutants results in increased abundance of Particulate Matter] which results in increased expression of PPRC1 mRNA (PMID 32579111)
- [Air Pollutants results in increased abundance of Particulate Matter] which results in decreased expression of PPT2 mRNA (PMID 29883952)
- [Particulate Matter results in increased abundance of Nitrates] which results in increased expression of PQBP1 mRNA (PMID 35964746)
- [Air Pollutants results in increased abundance of Particulate Matter] which results in increased expression of PRAP1 mRNA (PMID 39002939)
- [Air Pollutants results in increased abundance of Particulate Matter] which results in decreased expression of PRC1 mRNA (PMID 36008994)
- [Particulate Matter results in increased abundance of Nitrates] which results in increased expression of PRCC mRNA (PMID 35964746)
- [Particulate Matter results in increased abundance of Nitrates] which results in increased expression of PRCP mRNA (PMID 35964746)
- [Air Pollutants results in increased abundance of Particulate Matter] which results in increased expression of PRDM11 mRNA (PMID 32579111)
- [Air Pollutants results in increased abundance of Particulate Matter] which results in decreased expression of PRDM16 mRNA (PMID 33241196)
- [Air Pollutants results in increased abundance of Particulate Matter] which results in increased expression of PRDM2 mRNA (PMID 32579111)
- [Particulate Matter results in increased abundance of Nitrates] which results in increased expression of PRDM2 mRNA (PMID 35964746)
- [Air Pollutants results in increased abundance of Particulate Matter] which results in increased expression of PRDX1 mRNA (PMID 29883952)
- [Air Pollutants results in increased abundance of Particulate Matter] which results in decreased expression of PRDX3 mRNA (PMID 20932730)
- [Air Pollutants results in increased abundance of Particulate Matter] which results in decreased expression of PRDX3 protein (PMID 29753072)
- [Particulate Matter results in increased abundance of Nitrates] which results in increased expression of PRDX3 mRNA (PMID 35964746)
- Acetylcysteine inhibits the reaction [PRKAA2 protein affects the reaction [[Air Pollutants results in increased abundance of Particulate Matter] which results in decreased expression of PRDX5 protein]] (PMID 29753072)
- [Air Pollutants results in increased abundance of Particulate Matter] which results in decreased expression of PRDX5 protein (PMID 29753072)
- [Particulate Matter results in increased abundance of Nitrates] which results in increased expression of PRDX5 mRNA (PMID 35964746)
- PRKAA2 protein affects the reaction [[Air Pollutants results in increased abundance of Particulate Matter] which results in decreased expression of PRDX5 protein] (PMID 29753072)
- [Particulate Matter results in increased abundance of Nitrates] which results in increased expression of PRDX6 mRNA (PMID 35964746)
- [Particulate Matter results in increased abundance of Nitrates] which results in increased expression of PREB mRNA (PMID 35964746)
- [Particulate Matter results in increased abundance of Nitrates] which results in increased expression of PRELID1 mRNA (PMID 35964746)
- [Particulate Matter results in increased abundance of Nitrates] which results in increased expression of PRELID3B mRNA (PMID 35964746)
- [Particulate Matter results in increased abundance of Nitrates] which results in increased expression of PREP mRNA (PMID 35964746)
- [Air Pollutants results in increased abundance of Particulate Matter] which results in increased expression of PREX1 mRNA (PMID 32579111)
- [Air Pollutants results in increased abundance of Particulate Matter] which results in decreased expression of PRF1 mRNA (PMID 34416640)
- [Air Pollutants results in increased abundance of Particulate Matter] which results in increased expression of PRG2 mRNA (PMID 29621558)
- [Particulate Matter co-treated with Antigens, Dermatophagoides] results in increased expression of PRG4 mRNA (PMID 34051097)
- [Vehicle Emissions results in increased abundance of Particulate Matter] which results in increased expression of PRICKLE1 mRNA (PMID 34429070)
- [Air Pollutants results in increased abundance of Particulate Matter] which results in increased expression of PRKAA1 mRNA (PMID 34037319)
- Oils, Volatile inhibits the reaction [[Air Pollutants results in increased abundance of Particulate Matter] which results in increased expression of PRKAA1 mRNA] (PMID 34037319)
- Acetylcysteine inhibits the reaction [PRKAA2 protein affects the reaction [[Air Pollutants results in increased abundance of Particulate Matter] which results in increased expression of TNF protein]] (PMID 29753072)
- Acetylcysteine inhibits the reaction [[PRKAA2 protein affects the susceptibility to [Air Pollutants results in increased abundance of Particulate Matter]] which results in increased phosphorylation of RELA protein] (PMID 29753072)
- [Air Pollutants results in increased abundance of Particulate Matter] promotes the reaction [PRKAA2 protein affects the expression of TGFB1 mRNA] (PMID 29753072)
- [Air Pollutants results in increased abundance of Particulate Matter] promotes the reaction [PRKAA2 protein affects the phosphorylation of RELA protein] (PMID 29753072)
- PRKAA2 protein affects the reaction [[Air Pollutants results in increased abundance of Particulate Matter] which results in increased expression of TGFB1 mRNA] (PMID 29753072)
- PRKAA2 protein affects the reaction [[Air Pollutants results in increased abundance of Particulate Matter] which results in increased expression of TNF mRNA] (PMID 29753072)
- PRKAA2 protein affects the reaction [[Air Pollutants results in increased abundance of Particulate Matter] which results in increased expression of TNF protein] (PMID 29753072)
- PRKAA2 protein affects the susceptibility to [Air Pollutants results in increased abundance of Particulate Matter] (PMID 29753072)
- [PRKAA2 protein affects the susceptibility to [Air Pollutants results in increased abundance of Particulate Matter]] which results in increased phosphorylation of RELA protein (PMID 29753072)
- [Particulate Matter results in increased abundance of Nitrates] which results in increased expression of PRKAB2 mRNA (PMID 35964746)
- [Particulate Matter results in increased abundance of Nitrates] which results in increased expression of PRKACA mRNA (PMID 35964746)
- [Particulate Matter results in increased abundance of Nitrates] which results in increased expression of PRKAG1 mRNA (PMID 35964746)
- [Vehicle Emissions results in increased abundance of Particulate Matter] which results in increased expression of PRKAG2 mRNA (PMID 36246901)
- [Air Pollutants results in increased abundance of Particulate Matter] which results in increased expression of PRKAR1B mRNA (PMID 32579111)
- [Particulate Matter results in increased abundance of Nitrates] which results in increased expression of PRKAR2B mRNA (PMID 35964746)
- [Particulate Matter results in increased abundance of Nitrates] which results in increased expression of PRKCB mRNA (PMID 35964746)
- [Particulate Matter results in increased abundance of Nitrates] which results in increased expression of PRKCD mRNA (PMID 35964746)
- [Air Pollutants results in increased abundance of Particulate Matter] which results in increased expression of PRKCG mRNA (PMID 32579111)
- [Particulate Matter results in increased abundance of Nitrates] which results in increased expression of PRKCSH mRNA (PMID 35964746)
- [Air Pollutants results in increased abundance of Particulate Matter] which results in decreased expression of PRKD2 mRNA (PMID 29883952)
- [Particulate Matter results in increased abundance of Nitrates] which results in increased expression of PRKD2 mRNA (PMID 35964746)
- [Air Pollutants results in increased abundance of Particulate Matter] which results in increased expression of PRKN protein (PMID 33780121)
- [Particulate Matter co-treated with Rotenone] results in decreased expression of PRKN protein (PMID 33823232)
- Sirolimus inhibits the reaction [[Particulate Matter co-treated with Rotenone] results in decreased expression of PRKN protein] (PMID 33823232)
- [Air Pollutants results in increased abundance of Particulate Matter] which results in increased expression of PRKRA mRNA (PMID 29883952)
- [Air Pollutants results in increased abundance of Particulate Matter] which results in increased expression of PRL2A1 mRNA (PMID 29883952)
- [Air Pollutants results in increased abundance of Particulate Matter] which results in decreased expression of PRL3A1 mRNA (PMID 29883952)
- [Air Pollutants results in increased abundance of Particulate Matter] which results in increased expression of PRLR mRNA (PMID 32579111)
- [Particulate Matter results in increased abundance of Nitrates] which results in increased expression of PRMT3 mRNA (PMID 35964746)
- [Particulate Matter results in increased abundance of Nitrates] which results in increased expression of PRMT5 mRNA (PMID 35964746)
- [Vehicle Emissions results in increased abundance of Particulate Matter] which results in increased expression of PRNP mRNA (PMID 36246901)
- [Air Pollutants results in increased abundance of Particulate Matter] which results in increased expression of PROCA1 mRNA (PMID 32579111)
- [Vehicle Emissions results in increased abundance of Particulate Matter] which results in increased expression of PROCR mRNA (PMID 31568751)
- [Air Pollutants results in increased abundance of Particulate Matter] which results in increased expression of PROK1 mRNA (PMID 32780721)
- [Air Pollutants results in increased abundance of Particulate Matter] which results in increased expression of PRORSD1 mRNA (PMID 32579111)
- [Particulate Matter results in increased abundance of Nitrates] which results in increased expression of PROS1 mRNA (PMID 35964746)
- [Air Pollutants results in increased abundance of Particulate Matter] which results in increased expression of PROSER1 mRNA (PMID 32579111)
- [Air Pollutants results in increased abundance of Particulate Matter] which results in increased expression of PRPF18 mRNA (PMID 29883952)
- [Particulate Matter results in increased abundance of Nitrates] which results in increased expression of PRPF19 mRNA (PMID 35964746)
- [Particulate Matter results in increased abundance of Nitrates] which results in increased expression of PRPF38B mRNA (PMID 35964746)
- [Air Pollutants results in increased abundance of Particulate Matter] which results in increased expression of PRPF40B mRNA (PMID 32579111)
- [Particulate Matter results in increased abundance of Nitrates] which results in increased expression of PRPF4B mRNA (PMID 35964746)
- [Particulate Matter results in increased abundance of Nitrates] which results in increased expression of PRPF6 mRNA (PMID 35964746)
- [Particulate Matter results in increased abundance of Nitrates] which results in increased expression of PRPF8 mRNA (PMID 35964746)
- [Particulate Matter results in increased abundance of Nitrates] which results in increased expression of PRPS1L3 mRNA (PMID 35964746)
- [Particulate Matter results in increased abundance of Nitrates] which results in increased expression of PRPS2 mRNA (PMID 35964746)
- [Particulate Matter results in increased abundance of Nitrates] which results in increased expression of PRPSAP2 mRNA (PMID 35964746)
- [Air Pollutants results in increased abundance of Particulate Matter] which results in decreased expression of PRR11 mRNA (PMID 36008994)
- [Air Pollutants results in increased abundance of Particulate Matter] which results in increased expression of PRR12 mRNA (PMID 32579111)
- [Air Pollutants results in increased abundance of Particulate Matter] which results in decreased expression of PRR13 mRNA (PMID 29883952)
- [Particulate Matter results in increased abundance of Nitrates] which results in increased expression of PRR14 mRNA (PMID 35964746)
- [Air Pollutants results in increased abundance of Particulate Matter] which results in increased expression of PRR3 mRNA (PMID 32579111)
- [Air Pollutants results in increased abundance of Particulate Matter] which results in increased expression of PRR36 mRNA (PMID 32579111)
- [Particulate Matter results in increased abundance of Nitrates] which results in increased expression of PRR5 mRNA (PMID 35964746)
- [Air Pollutants results in increased abundance of Particulate Matter] which results in increased expression of PRRC1 mRNA (PMID 32579111)
- [Particulate Matter results in increased abundance of Nitrates] which results in increased expression of PRRC1 mRNA (PMID 35964746)
- [Air Pollutants results in increased abundance of Particulate Matter] which results in increased expression of PRRC2A mRNA (PMID 32579111)
- [Air Pollutants results in increased abundance of Particulate Matter] which results in increased expression of PRRC2B mRNA (PMID 32579111)
- [Particulate Matter results in increased abundance of Nitrates] which results in increased expression of PRRC2C mRNA (PMID 35964746)
- [Air Pollutants results in increased abundance of Particulate Matter] which results in increased expression of PRRT1 mRNA (PMID 32579111)
- [Air Pollutants results in increased abundance of Particulate Matter] which results in increased expression of PRRT2 mRNA (PMID 32579111)
- [Air Pollutants results in increased abundance of Particulate Matter] which results in increased expression of PRRT3 mRNA (PMID 32579111)
- [Air Pollutants results in increased abundance of Particulate Matter] which results in increased expression of PRRT4 mRNA (PMID 34356074)
- [Air Pollutants results in increased abundance of Particulate Matter] which results in decreased expression of PRSS35 mRNA (PMID 36008994)
- [Air Pollutants results in increased abundance of Particulate Matter] which results in decreased expression of PRTG mRNA (PMID 36008994)
- [Air Pollutants results in increased abundance of Particulate Matter] which results in increased expression of PRXL2A mRNA (PMID 32579111)
- [Air Pollutants results in increased abundance of Particulate Matter] which results in increased expression of PSAT1 mRNA (PMID 29883952)
- [Soot results in increased abundance of Particulate Matter] which results in decreased expression of PSAT1 mRNA (PMID 37981204)
- [Particulate Matter results in increased abundance of Nitrates] which results in increased expression of PSD4 mRNA (PMID 35964746)
- [Vehicle Emissions results in increased abundance of Particulate Matter] which results in decreased expression of PSEN2 mRNA (PMID 36246901)
- [Air Pollutants results in increased abundance of Particulate Matter] which results in increased expression of PSKH1 mRNA (PMID 32579111)
- [Air Pollutants results in increased abundance of Particulate Matter] which results in increased expression of PSMA1 mRNA (PMID 32579111)
- [Particulate Matter results in increased abundance of Nitrates] which results in increased expression of PSMA3 mRNA (PMID 35964746)
- [Air Pollutants results in increased abundance of Particulate Matter] which results in increased expression of PSMA6 mRNA (PMID 32579111)
- [Air Pollutants results in increased abundance of Particulate Matter] which results in increased expression of PSMA7 mRNA (PMID 32579111)
- [Particulate Matter results in increased abundance of Nitrates] which results in increased expression of PSMA7 mRNA (PMID 35964746)
- [Air Pollutants results in increased abundance of Particulate Matter] which results in increased expression of PSMB1 mRNA (PMID 32579111)
- [Vehicle Emissions results in increased abundance of Particulate Matter] which results in increased expression of PSMB1 protein (PMID 29709705)
- [Particulate Matter results in increased abundance of Nitrates] which results in increased expression of PSMB10 mRNA (PMID 35964746)
- [Vehicle Emissions results in increased abundance of Particulate Matter] which results in increased expression of PSMB2 protein (PMID 29709705)
- [Particulate Matter results in increased abundance of Nitrates] which results in increased expression of PSMB3 mRNA (PMID 35964746)
- [Particulate Matter results in increased abundance of Nitrates] which results in increased expression of PSMB4 mRNA (PMID 35964746)
- [Particulate Matter results in increased abundance of Nitrates] which results in increased expression of PSMB5 mRNA (PMID 35964746)
- [Vehicle Emissions results in increased abundance of Particulate Matter] which results in increased expression of PSMB5 protein (PMID 29709705)
- [Particulate Matter results in increased abundance of Nitrates] which results in increased expression of PSMB6 mRNA (PMID 35964746)
- [Air Pollutants results in increased abundance of Particulate Matter] which results in increased expression of PSMB7 mRNA (PMID 32579111)
- [Particulate Matter results in increased abundance of Nitrates] which results in increased expression of PSMB7 mRNA (PMID 35964746)
- [Particulate Matter results in increased abundance of Nitrates] which results in increased expression of PSMB8 mRNA (PMID 35964746)
- [Vehicle Emissions results in increased abundance of Particulate Matter] which results in increased expression of PSMB8 protein (PMID 29709705)
- [Particulate Matter results in increased abundance of Nitrates] which results in increased expression of PSMB9 mRNA (PMID 35964746)
- [Vehicle Emissions results in increased abundance of Particulate Matter] which results in increased expression of PSMB9 protein (PMID 29709705)
- [Particulate Matter results in increased abundance of Nitrates] which results in increased expression of PSMC1 mRNA (PMID 35964746)
- [Particulate Matter results in increased abundance of Nitrates] which results in increased expression of PSMC3 mRNA (PMID 35964746)
- [Particulate Matter results in increased abundance of Nitrates] which results in increased expression of PSMC5 mRNA (PMID 35964746)
- [Particulate Matter results in increased abundance of Nitrates] which results in increased expression of PSMD12 mRNA (PMID 35964746)
- [Particulate Matter results in increased abundance of Nitrates] which results in increased expression of PSMD13 mRNA (PMID 35964746)
- [Particulate Matter results in increased abundance of Nitrates] which results in increased expression of PSMD14 mRNA (PMID 35964746)
- [Air Pollutants results in increased abundance of Particulate Matter] which results in increased expression of PSMD6 mRNA (PMID 32579111)
- [Particulate Matter results in increased abundance of Nitrates] which results in increased expression of PSMD7 mRNA (PMID 35964746)
- [Air Pollutants results in increased abundance of Particulate Matter] which results in increased expression of PSME2 mRNA (PMID 32579111)
- [Particulate Matter results in increased abundance of Nitrates] which results in increased expression of PSME2B mRNA (PMID 35964746)
- [Particulate Matter results in increased abundance of Nitrates] which results in increased expression of PSME3IP1 mRNA (PMID 35964746)
- [Particulate Matter results in increased abundance of Nitrates] which results in increased expression of PSMG1 mRNA (PMID 35964746)
- [Particulate Matter results in increased abundance of Nitrates] which results in increased expression of PSMG2 mRNA (PMID 35964746)
- [Particulate Matter results in increased abundance of Nitrates] which results in increased expression of PSMG4 mRNA (PMID 35964746)
